Diclofenac sodium and misoprostol
KEGG drug D11091
Also called: Arthrotec (TN)

Properties:
- Component: Diclofenac sodium, Misoprostol

Efficacy:
- Anti-inflammatory

Diseases:
- Rheumatoid arthritis

Products:
- DICLOENAC SODIUM AND MISOPROSTOL (Advanced Rx Pharmacy of Tennessee), DICLOFENAC SODIUM AND MISOPROSTOL (Actavis Pharma), DICLOFENAC SODIUM AND MISOPROSTOL (Advanced Rx Pharmacy of Tennessee), DICLOFENAC SODIUM AND MISOPROSTOL (Amneal Pharmaceuticals LLC), DICLOFENAC SODIUM AND MISOPROSTOL (AvKARE), DICLOFENAC SODIUM AND MISOPROSTOL (BluePoint Laboratories), DICLOFENAC SODIUM AND MISOPROSTOL (Bryant Ranch Prepack), DICLOFENAC SODIUM AND MISOPROSTOL (Mylan Pharmaceuticals), DICLOFENAC SODIUM MISOPROSTOL (Bryant Ranch Prepack), DICLOFENAC SODIUM MISOPROSTOL (Bryant Ranch Prepack), DICLOFENAC SODIUM MISOPROSTOL (Bryant Ranch Prepack), DICLOFENAC SODIUM MISOPROSTOL (Nivagen Pharmaceuticals), DICLOFENAC SODIUM MISOPROSTOL (Proficient Rx LP), DICLOFENAC SODIUM/MISOPROSTOL (Bryant Ranch Prepack), DICLOFENAC SODIUM/MISOPROSTOL (Micro Labs Limited), DICLOFENAC SODIUM/MISOPROSTOL (Preferred Pharmaceuticals)

Classification:
- Anatomical Therapeutic Chemical (ATC) classification > M MUSCULO-SKELETAL SYSTEM > M01 ANTIINFLAMMATORY AND ANTIRHEUMATIC PRODUCTS > M01A ANTIINFLAMMATORY AND ANTIRHEUMATIC PRODUCTS, NON-STEROIDS > M01AB Acetic acid derivatives and related substances > M01AB55 Diclofenac, combinations
- USP drug classification > Analgesics > Nonsteroidal Anti-inflammatory Drugs > Diclofenac Sodium/ Misoprostol

Comment:
- ATC code: M01AB55
- Product: D11091<US>

Cross-references:
- PubChem: 376219016
